Guard Cell Abscisic Acid Signaling (SBML model, repository farinasm/boolevard) (part 1 of 2)

Publication: PMID 16968132

Plants both lose water and take in carbon dioxide through microscopic stomatal pores, each of which is regulated by a surrounding pair of guard cells. During drought, the plant hormone abscisic acid (ABA) inhibits stomatal opening and promotes stomatal closure, thereby promoting water conservation. Dozens of cellular components have been identified to function in ABA regulation of guard cell volume and thus of stomatal aperture, but a dynamic description is still not available for this complex process. Here we synthesize experimental results into a consistent guard cell signal transduction network for ABA-induced stomatal closure, and develop a dynamic model of this process. Our model captures the regulation of more than 40 identified network components, and accords well with previous experimental results at both the pathway and whole-cell physiological level. By simulating gene disruptions and pharmacological interventions we find that the network is robust against a significant fraction of possible perturbations. Our analysis reveals the novel predictions that the disruption of membrane depolarizability, anion efflux, actin cytoskeleton reorganization, cytosolic pH increase, the phosphatidic acid pathway, or K(+) efflux through slowly activating K(+) channels at the plasma membrane lead to the strongest reduction in ABA responsiveness. Initial experimental analysis assessing ABA-induced stomatal closure in the presence of cytosolic pH clamp imposed by the weak acid butyrate is consistent with model prediction. Simulations of stomatal response as derived from our model provide an efficient tool for the identification of candidate manipulations that have the best chance of conferring increased drought stress tolerance and for the prioritization of future wet bench analyses. Our method can be readily applied to other biological signaling networks to identify key regulatory components in systems where quantitative information is limited.

Compartments: extracellular; cytosol

Species
- ABA: symbol S_1; in extracellular; fixed. Abscisic Acid Molecular Formula: C15
- ABH1: symbol S_2; in extracellular; fixed. Nuclear cap-binding protein subunit 1 Part of a cap binding complex that binds the 5' mRNA cap.
- GCR1: symbol S_4; in extracellular; fixed. G-protein-coupled receptor 1 [Arabidopsis thaliana (thale cress)]
- ERA1: symbol S_44; in extracellular; fixed. Farnesyltransferase subunit beta [Arabidopsis thaliana (thale cress)]
- cGMP: symbol S_3; in cytosol; initial 0; levels 0-1. Cyclic GMP PubChem ID:
- RCN1: symbol S_5; in cytosol; initial 0; levels 0-1. Serine/threonine-protein phosphatase 2A regulatory subunit A alpha isoform [Arabidopsis thaliana (thale cress)]
- AGB1: symbol S_6; in cytosol; initial 0; levels 0-1. Heterotrimeric G protein b component Also known as: Guanine nucleotide-binding protein subunit beta UniProt ID: P49177
- Actin: symbol S_7; in cytosol; initial 0; levels 0-1. Actin (Homo sapiens) Uniprot ID: P60709 Gene Name: ACTB Gene ID: 60
- cADPR: symbol S_8; in cytosol; initial 0; levels 0-1. Cyclic ADP-ribose PubChem ID: 123847
- Depolar: symbol S_9; in cytosol; initial 0; levels 0-1. Plasma membrane depolarization [1].
- KEV: symbol S_10; in cytosol; initial 0; levels 0-1. K+ efflux from the vacuole to the cytosol  [1].
- KAP: symbol S_11; in cytosol; initial 0; levels 0-1. K+ efflux through rapidly activating K+ channels (AP channels) at the plasma membrane. The K+ AP current is a transient K
- Closure: symbol S_12; in cytosol; initial 0; levels 0-1. Represents closure of stomatal pores [1].
- NIA12: symbol S_13; in cytosol; initial 0; levels 0-1. Represents nitrate reductase [1], either: Nitrate Reductase 1 (Arabidopsis thaliana) UniProt ID: P11832
- CaIM: symbol S_14; in cytosol; initial 0; levels 0-1. Represents Ca2+ influx across the plasma membrane [1].
- PLD: symbol S_15; in cytosol; initial 0; levels 0-1. Uniprot ID: Q13393 Uniprot ID: O14939 Uniprot ID: Q8N7P1 Uniprot ID: Q8IV08
- AnionEM: symbol S_16; in cytosol; initial 0; levels 0-1. Represents anion efflux at the plasma membrane [1].
- ROP10: symbol S_17; in cytosol; initial 0; levels 0-1. Rac-like GTP-binding protein ARAC8 [Arabidopsis thaliana(thale cress)] UniProt ID: Q9SU67
- NO: symbol S_18; in cytosol; initial 0; levels 0-1. Nitric Oxide PubChem ID: 145068 Mole
- S1P: symbol S_19; in cytosol; initial 0; levels 0-1. Sphingosine-1-phosphate PubChem ID: 5283560
- GPA1: symbol S_20; in cytosol; initial 0; levels 0-1. Guanine nucleotide-binding protein alpha-1 subunit [Arabidopsis thaliana(thale cress)]
- ROP2: symbol S_21; in cytosol; initial 0; levels 0-1. Rac-like GTP-binding protein ARAC4 [Arabidopsis thaliana (thale cress)]
- InsP3: symbol S_22; in cytosol; initial 0; levels 0-1. Inositol 1,4,5-triphosphate PubChem ID: 55310
- SphK: symbol S_23; in cytosol; initial 0; levels 0-1. Sphingosine Kinase UniProt ID: Q9NYA1 Gene Name: SPHK1 Gene
- NOS: symbol S_24; in cytosol; initial 0; levels 0-1
- Atrboh: symbol S_25; in cytosol; initial 0; levels 0-1. NADPH oxidase respiratory burst oxidase UniProt ID: O48538
- Ca2_ATPase: symbol S_26; in cytosol; initial 0; levels 0-1. Represents Ca2+ and Ca2+/H+ antiporters responsible for Ca2+ efflux at the plasma membrane [1]. Includes: Calcium-transporting ATPase 1 UniProt ID: Q37145 Gene Name: ACA1
- OST1: symbol S_27; in cytosol; initial 0; levels 0-1. Protein Kinase Open Stomata 1 UniProt ID: Q940H6 Gene Name: OST1
- Malate: symbol S_28; in cytosol; initial 0; levels 0-1. Malate PubChem ID:
- RAC1: symbol S_29; in cytosol; initial 0; levels 0-1. Ras-related C3 botulinum toxin substrate 1 (rho family, small GTP binding protein
- InsP6: symbol S_30; in cytosol; initial 0; levels 0-1. Inositol hexaphosphate PubChem ID:
- ADPRc: symbol S_31; in cytosol; initial 0; levels 0-1. ADP Ribose Cyclase (Homo sapiens) UniProt ID: P28907 Gene Name: CD38 Gene ID: 952